MNXR116010: L-xylose 1-dehydrogenase

Reaction: H(+) (MNXM1) + L-xylono-1,4-lactone (MNXM4031) + NADPH (MNXM738702) = L-xylopyranose (MNXM59593) + NADP(+) (MNXM5)
Mass and charge balanced.
EC numbers: 1.1.1.113 (L-xylose 1-dehydrogenase)

The same reaction in each source database:
- MetaCyc L-XYLOSE-1-DEHYDROGENASE-RXN: L-xylopyranose + NADP+ = H+ + NADPH + L-xylono-1,4-lactone
- ModelSEED rxn46421: NADP + L-xylopyranose = NADPH + H+ + L-Xylono-1,4-lactone
